Organism: Pseudomonas paraeruginosa (strain DSM 24068 / PA7) (Pseudomonas aeruginosa (strain PA7))

Member: Undecaprenyl phosphate-alpha-4-amino-4-deoxy-L-arabinose arabinosyl transferase, gene arnT (PSPA7_1589), UniProt A6V1N8, EC 2.4.2.43
  4-amino-4-deoxy-alpha-L-arabinopyranosyl di-trans,octa-cis-undecaprenyl phosphate + lipid IVA = lipid IIA + di-trans,octa-cis-undecaprenyl phosphate.
  Location: Cell inner membrane; Multi-pass membrane protein
  Function: Catalyzes the transfer of the L-Ara4N moiety of the glycolipid undecaprenyl phosphate-alpha-L-Ara4N to lipid A. The modified arabinose is attached to lipid A and is required for resistance to polymyxin and cationic antimicrobial peptides.
  Evidence for the pathway: by sequence model

Pathway: 4-amino-4-deoxy-beta-L-arabinose-lipid A biosynthesis (lipopolysaccharide metabolism) in Pseudomonas paraeruginosa (strain DSM 24068 / PA7) (Pseudomonas aeruginosa (strain PA7)).
